Carbamoyl-phosphate synthase small chain (gene CARA, UniProt Q6G5M0, HMDBP12523); also called Carbamoyl-phosphate synthetase glutamine chain

Organism: Bartonella henselae str. Houston-1
EC: 6.3.5.5
Domains: CPSase_sm_chain (PF00988), GATase (PF00117)

Associated metabolites
Carbamoyl

Pathways
Alanine, aspartate and glutamate metabolism (map00250); Biosynthesis of cofactors (map01240); L-arginine biosynthesis; Pyrimidine metabolism (map00240); UMP biosynthesis via de novo pathway

Gene Ontology
Biological process: glutamine metabolic process; arginine biosynthetic process; 'de novo' pyrimidine nucleobase biosynthetic process; 'de novo' UMP biosynthetic process
Molecular function: ATP binding; carbamoyl-phosphate synthase (glutamine-hydrolyzing) activity

References
PMID 15210978